Curated chemical-gene interactions, Comparative Toxicogenomics Database
Organism: Homo sapiens

Interactions in context:
- the compound binds to and results in decreased activity of NPY2R protein (PMID 14617685)

Compound: N-(1-Acetyl-2,3-dihydro-1H-indol-6-yl)-3-(3-cyano-phenyl)-N-(1-(2-cyclopentyl-ethyl)-piperidin-4yl)acrylamide (MeSH C483241)
